GABRA4: pathway-derived functional interactions
Reactome functional interaction network. Organism: Homo sapiens.

GABRA4 is functionally linked, without direction, to [same complex, same reaction] GABARAP, GPHN, UBQLN1.
GABRA4 is functionally linked, without direction, to [same complex, shared input] NPTN.
GABRA4 is functionally linked, without direction, to [same complex] GABRA2, GABRA3, GABRA5, GABRB1, GABRB2, GABRB3, GABRG2, GABRG3, GABRQ.